ADP-ribosyl cyclase 2 (gene BST1, UniProt Q10588, HMDBP00915, locus 4p15); also called BST-1, Bone marrow stromal antigen 1, CD157 antigen, Cyclic ADP-ribose hydrolase 2, cADPr hydrolase 2

Organism: Homo sapiens
EC: 3.2.2.6
Location: Cell membrane; Lipid-anchor; GPI-anchor
General function: Involved in NAD+ nucleosidase activity
Specific function: Synthesizes cyclic ADP-ribose, a second messenger that elicits calcium release from intracellular stores. May be involved in pre-B-cell growth.
Domains: Rib_hydrolayse (PF02267)

Reactions:
reaction R00102 (experimental data)
reaction R00119 (experimental data)

Pathways:
Calcium signaling pathway (map04020); Epstein-Barr virus infection (map05169); Nicotinate and nicotinamide metabolism (map00760); Nicotinate and nicotinamide metabolism (map00760); Pancreatic secretion (map04972); Salivary secretion (map04970)

Associated metabolites:
NADP; Niacinamide (PMID 17139284, 17016423); NAD; Calcium; Adenosine diphosphate ribose; NADH; Water; ADP-ribose 2'-phosphate; (E)-3-(2,3-Dihydroxyphenyl)-2-propenoic acid; Cyclic ADP-ribose

Gene Ontology:
Biological process: multicellular organismal development; humoral immune response
Cellular component: extrinsic to membrane; anchored to membrane; plasma membrane
Function: hydrolase activity, hydrolyzing n-glycosyl compounds; nad+ nucleosidase activity; hydrolase activity; catalytic activity; binding; hydrolase activity, acting on glycosyl bonds
Molecular function: nucleotide binding; NAD+ nucleosidase activity
Process: metabolic process

References:
PMID 19159218, PMID 14702039, PMID 15815621, PMID 15489334, PMID 16335952, PMID 8202488, PMID 11866528